Vasoconstriction and vasodilation pathways and therapies for pulmonary hypertension (PH)
Vasculopathy and pulmonary hypertension in sickle cell disease. Karin P. Potoka, et al. Am J Physiol Lung Cell Mol Physiol. 2015 Feb 15;308(4):L314-L324. PMC4329471, F2

Vasoconstriction and vasodilation pathways and therapies for pulmonary hypertension (PH). Activation of soluble guanylate cyclase (sGC) by nitric oxide (NO) increases cyclic guanosine monophosphate (cGMP) levels and leads to vasodilation and inhibition of cellular proliferation in smooth muscle cells (SMC) through the activation of sGC by NO. Inhaled NO, oral nitrite and nitrate, oral l-arginine or tetrahydrobiopterin (BH4), and phosphodiesterase 5 (PDE5) inhibitors (sildenafil/tadalafil) modulate PH through the NO-sGC-cGMP pathway. Prostacyclins, produced from arachidonic acid by cyclooxygenase (COX) in endothelial cells, target the prostanoid receptor (IP) on smooth muscle cells leading to the activation of adenylate cyclase, which forms cyclic adenosine monophosphate (cAMP) from adenosine triphosphate (ATP). cAMP promotes vasodilation and inhibits cellular proliferation in SMC. Epoprostenol is a prostanoid derivative and selexipag is a new IP receptor agonist that can treat PH through the prostacyclin pathway. Endothelin-1 (ET-1) promotes vasoconstriction and vascular remodeling through binding to ET-A and -B receptors of the SMC. Ambrisentan binds to ET-A and bosentan binds to both ET-A and B. Both ET-1 blockers have been used to treat PH in the endothelin pathway.
